Crosstalk between the RA-activated p38MAPK pathway and the expression of RAR target genes
Vitamin A and retinoid signaling: genomic and nongenomic effects. Ziad Al Tanoury, et al. J Lipid Res. 2013 Jul;54(7):1761-1775. PMC3679380, F6

Crosstalk between the RA-activated p38MAPK pathway and the expression of RAR target genes. In response to RA, p38MAPK is activated (a), and then translocates into the nucleus and phosphorylates MSK1 (b). Activated MSK1 phosphorylates histones (c) and RARα at a serine located in the LBD (d). Subsequent to conformational changes, the cyclin H subunit of the CAK subcomplex of TFIIH is recruited to an adjacent domain (e), allowing the formation of a RARα/TFIIH complex and the phosphorylation of the NTD by the cdk7 kinase (f). In the case of the RARγ subtype, phosphorylation of the NTD promotes the dissociation of coregulators, such as vinexinß (g). Finally, phosphorylated RARα is recruited to response elements located in the promoter of target genes (h).
